Organism: Homo sapiens

Regulation collected from pathway and interaction resources:
1. GNB1 (Guanine nucleotide-binding protein G(I)/G(S)/G(T) subunit beta-1) inhibits [this gene product] [HINT, Lit-BM-17, SPIKE, Wang; PMID 15782186, 28437792, 29466332, 29726815, 30209400, 31080070, 31740855, 31915381, 32004469, 32047270, 32076264, 32193322, 32219215, 32296767, 32371397, 32690941, 32698187, 32724086, 32732395, 32807782, 32811827, 33027691, 33177239, 33264604, 33571431, 33571432, 33811074, 33858992, 33957078, 33961781, 34020960, 34083522, 34260945, 34433901, 34547628, 34711980, 34916631, 34937906, 35013280, 35271311, 35324283, 35333651, 35418677, 35418678, 35418679, 35672283, 35676276, 35687690, 35714614, 35858343, 35940204, 35940205, 35970999, 35982227, 36108005, 36385145, 36396650, 36563137, 36575181, 36593162, 36639690, 36721851, 36922591, 37001505, 37051308, 37148874, 37292845, 37327704, 37461561, 37478163, 37537379, 37737235, 37935376, 37935377, 37945893, 37973972, 38048360, 38062020, 38065938, 38182578, 38298116, 38335293, 38376112, 38418462, 38480881, 38603770, 38744983, 26186194, 16189514]
2. GLP1R (Glucagon-like peptide 1 receptor) activates [this gene product] [HINT, KEGG, SIGNOR; PMID 26272612, 29466332, 31915381, 32690941, 32724086, 33027691, 33177239, 33957078, 34145245, 34260945, 34547628, 34937906, 35013280, 35217653, 38346960, 35065096]
3. ADRB2 (Beta-2 adrenergic receptor) activates [this gene product] [BioGRID, CA1, HINT, KEGG, KEGG-MEDICUS, Lit-BM-17, SIGNOR, Wang; PMID 12036966, 6149763, 15782186, 31740855, 32655881, 38480881, 23798571, 14500986, 31160049]
4. DRD1 (Dopamine receptor D1) activates [this gene product] [CA1, HINT, KEGG, KEGG-MEDICUS, SIGNOR, Wang; PMID 1832710, 2898118, 33571431, 33571432, 33750903, 35676276, 35687690, 31160049]
5. GCGR (Glucagon receptor) activates [this gene product] [HINT, HPRD, KEGG, SIGNOR, Wang; PMID 1908089, 32193322, 32371397, 32732395, 35217653, 37001505, 37549266, 12626323]
6. PTGIR (Prostacyclin receptor) activates [this gene product] [BioGRID, HINT, HPRD, KEGG, Lit-BM-17, SIGNOR; PMID 11895442, 16114876, 16352729, 16460020, 12488443, 38335293, 31160049]
7. MC4R (Melanocortin receptor 4) activates [this gene product] [HINT, SIGNOR; PMID 33858992, 34433901, 34561620, 20371771, 22215617, 31160049]
8. ADORA2A (Adenosine receptor A2a) activates [this gene product] [CA1, HINT, KEGG, SIGNOR, Wang; PMID 6162091, 8995267, 27462812, 29726815, 31160049]
9. TSHR (Thyrotropin receptor) activates [this gene product] [HINT, HPRD, KEGG, KEGG-MEDICUS, NetPath, SIGNOR; PMID 35940204, 35940205, 9525885, 17891229, 25878058]
10. ADCYAP1R1 (Pituitary adenylate cyclase-activating polypeptide type I receptor) activates [this gene product] [HINT, KEGG; PMID 32004469, 32047270, 32157248, 36385145]
11. AVPR2 (Vasopressin V2 receptor) activates [this gene product] [HINT, HPRD, KEGG, KEGG-MEDICUS, SIGNOR; PMID 15782186, 34020960, 8621513, 31160049]
12. [this gene product] (Protein ALEX) activates [this gene product] [HINT, HPRD, SPIKE, Wang; PMID 10598591, 17353931, 36170854, 7797570]
13. [this gene product] (Guanine nucleotide-binding protein G(s) subunit alpha isoforms short) activates [this gene product] [HINT, HPRD, SPIKE, Wang; PMID 10598591, 17353931, 36170854, 7797570]
14. [this gene product] (Guanine nucleotide-binding protein G(s) subunit alpha isoforms XLas) activates [this gene product] [HINT, HPRD, SPIKE, Wang; PMID 10598591, 17353931, 36170854, 7797570]
15. HTR6 (5-hydroxytryptamine receptor 6) activates [this gene product] [HINT, HPRD, SIGNOR, Wang; PMID 11916537, 35714614, 37327704, 31160049]
16. PTH1R (Parathyroid hormone/parathyroid hormone-related peptide receptor) activates [this gene product] [HINT, KEGG, KEGG-MEDICUS, SIGNOR; PMID 35932760, 37148874, 37286611, 28363951]
17. ADORA2B (Adenosine receptor A2b) activates [this gene product] [HINT, SIGNOR, Wang; PMID 36563137, 36575181, 31160049]
18. CCKAR (Cholecystokinin receptor type A) activates [this gene product] [HINT, SIGNOR; PMID 34086670, 35672283, 31160049]
19. CRHR1 (Corticotropin-releasing hormone receptor 1) activates [this gene product] [HINT, HPRD, KEGG, KEGG-MEDICUS, SIGNOR; PMID 32004469, 10598591, 22869609]
20. GPR119 (Glucose-dependent insulinotropic receptor) activates [this gene product] [HINT, KEGG, SIGNOR; PMID 35970999, 36396650, 31160049]
21. GPR174 (Probable G protein-coupled receptor 174) activates [this gene product] [HINT, SIGNOR; PMID 37737235, 38048360, 31160049]
22. HTR4 (5-hydroxytryptamine receptor 4) activates [this gene product] [CA1, HINT, KEGG, SIGNOR, Wang; PMID 2314390, 35714614, 31160049]
23. PTGER2 (Prostaglandin E2 receptor EP2 subtype) activates [this gene product] [HINT, KEGG, SIGNOR; PMID 33811074, 16293724, 31160049]
24. PTGER4 (Prostaglandin E2 receptor EP4 subtype) activates [this gene product] [HINT, SIGNOR; PMID 33264604, 37478163, 31160049]
25. TACR1 (Substance-P receptor) activates [this gene product] [HINT, SIGNOR; PMID 34711980, 37973972, 31160049]
26. ADRB3 (Beta-3 adrenergic receptor) activates [this gene product] [HPRD, KEGG, KEGG-MEDICUS, SIGNOR, Wang; PMID 8011597, 31160049]
27. CALCRL (Calcitonin gene-related peptide type 1 receptor) activates [this gene product] [HINT, KEGG; PMID 30209400, 32296767]
28. GHRHR (Growth hormone-releasing hormone receptor) activates [this gene product] [HINT, KEGG, KEGG-MEDICUS; PMID 33060564, 34599099]
29. GIPR (Gastric inhibitory polypeptide receptor) activates [this gene product] [HINT, SIGNOR; PMID 35333651, 35065096]
30. GNGT1 (Guanine nucleotide-binding protein G(T) subunit gamma-T1) inhibits [this gene product] [HINT, HPRD, Wang; PMID 15368366, 33961781]
31. GNRHR (Gonadotropin-releasing hormone receptor) activates [this gene product] [KEGG, SIGNOR, SPIKE, Wang; PMID 31160049, 8386608]
32. GPR161 (G protein-coupled receptor 161) activates [this gene product] [HINT, SIGNOR; PMID 37292845, 23332756]
33. HRH2 (Histamine H2 receptor) activates [this gene product] [HINT, KEGG, SIGNOR, Wang; PMID 38418462, 31160049]
34. HTR7 (5-hydroxytryptamine receptor 7) activates [this gene product] [HINT, SIGNOR, Wang; PMID 35714614, 31160049]
35. MC1R (Melanocyte-stimulating hormone receptor) activates [this gene product] [KEGG, SIGNOR, Wang; PMID 20371771, 31160049]
36. MC3R (Melanocortin receptor 3) activates [this gene product] [KEGG, SIGNOR; PMID 20371771, 22215617]
37. MC5R (Melanocortin receptor 5) activates [this gene product] [SIGNOR; PMID 20371771, 31160049]
38. OXTR (Oxytocin receptor) activates [this gene product] [KEGG, SIGNOR; PMID 30739093, 31160049]
39. PTGDR (Prostaglandin D2 receptor) activates [this gene product] [HPRD, SIGNOR; PMID 12672054, 31160049]
40. PTGFR (Prostaglandin F2-alpha receptor) activates [this gene product] [HINT, SIGNOR; PMID 38065938, 31160049]
41. SCTR (Secretin receptor) activates [this gene product] [HINT, KEGG; PMID 32811827, 33008599]
42. ADORA1 (Adenosine receptor A1) activates [this gene product] [HPRD, KEGG; PMID 10521440]
43. ADRA1A (Alpha-1A adrenergic receptor) activates [this gene product] [SIGNOR; PMID 31160049]
44. ADRA1B (Alpha-1B adrenergic receptor) activates [this gene product] [SIGNOR; PMID 31160049]
45. ADRA1D (Alpha-1D adrenergic receptor) activates [this gene product] [SIGNOR; PMID 31160049]
46. ADRB1 (Beta-1 adrenergic receptor) activates [this gene product] [KEGG, SIGNOR, Wang; PMID 31160049]
47. ARRB1 (Beta-arrestin-1) activates [this gene product] [IntAct, Lit-BM-17, Wang; PMID 23353685]
48. AVPR1A (Vasopressin V1a receptor) activates [this gene product] [SIGNOR; PMID 31160049]
49. AVPR1B (Vasopressin V1b receptor) activates [this gene product] [SIGNOR; PMID 31160049]
50. BDKRB1 (B1 bradykinin receptor) activates [this gene product] [SIGNOR; PMID 31160049]
51. CCKBR (Gastrin/cholecystokinin type B receptor) activates [this gene product] [SIGNOR; PMID 31160049]
52. DRD5 (Dopamine receptor D5) activates [this gene product] [SIGNOR, Wang; PMID 31160049]
53. EDNRA (Endothelin-1 receptor) activates [this gene product] [SIGNOR, Wang; PMID 31160049]
54. EDNRB (Endothelin receptor type B) activates [this gene product] [SIGNOR; PMID 31160049]
55. F2RL1 (Proteinase-activated receptor 2) activates [this gene product] [SIGNOR; PMID 31160049]
56. F2RL2 (Proteinase-activated receptor 3) activates [this gene product] [SIGNOR; PMID 31160049]
57. F2RL3 (Proteinase-activated receptor 4) activates [this gene product] [SIGNOR; PMID 31160049]
58. FFAR1 (Free fatty acid receptor 1) activates [this gene product] [SIGNOR; PMID 31160049]
59. FFAR2 (Free fatty acid receptor 2) activates [this gene product] [SIGNOR; PMID 31160049]
60. FFAR4 (Free fatty acid receptor 4) activates [this gene product] [SIGNOR; PMID 31160049]
61. FZD3 (Frizzled-3) activates [this gene product] [HINT, Wang; PMID 38182578]
62. FZD6 (Frizzled-6) activates [this gene product] [HINT, Wang; PMID 38182578]
63. FZD7 (Frizzled-7) activates [this gene product] [SIGNOR; PMID 22944199]
64. GHSR (Growth hormone secretagogue receptor type 1) activates [this gene product] [SIGNOR; PMID 31160049]
65. GNAI1 (Guanine nucleotide-binding protein G(i) subunit alpha-1) inhibits [this gene product] [ACSN, Wang; PMID 10999941]
66. GPER1 (G protein-coupled estrogen receptor 1) activates [this gene product] [KEGG, SIGNOR; PMID 10696571]
67. GPR132 (Probable G protein-coupled receptor 132) activates [this gene product] [SIGNOR; PMID 31160049]
68. GRM1 (Metabotropic glutamate receptor 1) activates [this gene product] [KEGG, SIGNOR; PMID 20055706]
69. GRM2 (Metabotropic glutamate receptor 2) activates [this gene product] [SIGNOR; PMID 20055706]
70. GRM3 (Metabotropic glutamate receptor 3) activates [this gene product] [SIGNOR; PMID 20055706]
71. GRM4 (Metabotropic glutamate receptor 4) activates [this gene product] [SIGNOR; PMID 20055706]
72. GRM5 (Metabotropic glutamate receptor 5) activates [this gene product] [SIGNOR; PMID 20055706]
73. GRM6 (Metabotropic glutamate receptor 6) activates [this gene product] [SIGNOR; PMID 20055706]
74. GRM7 (Metabotropic glutamate receptor 7) activates [this gene product] [SIGNOR; PMID 20055706]
75. GRM8 (Metabotropic glutamate receptor 8) activates [this gene product] [SIGNOR; PMID 20055706]
76. GRPR (Gastrin-releasing peptide receptor) activates [this gene product] [SIGNOR; PMID 31160049]
77. HRH1 (Histamine H1 receptor) activates [this gene product] [SIGNOR; PMID 31160049]
78. HTR1A (5-hydroxytryptamine receptor 1A) activates [this gene product] [CA1; PMID 2941565]
79. LHCGR (Lutropin-choriogonadotropic hormone receptor) activates [this gene product] [HPRD, KEGG, KEGG-MEDICUS; PMID 10493819]
80. LPAR2 (Lysophosphatidic acid receptor 2) activates [this gene product] [SIGNOR; PMID 31160049]
81. LPAR4 (Lysophosphatidic acid receptor 4) activates [this gene product] [SIGNOR, Wang; PMID 31160049]
82. LPAR6 (Lysophosphatidic acid receptor 6) activates [this gene product] [KEGG, SIGNOR; PMID 23182454]
83. MC2R (Adrenocorticotropic hormone receptor) activates [this gene product] [KEGG, SIGNOR; PMID 20371771]
84. MCHR1 (Melanin-concentrating hormone receptor 1) activates [this gene product] [SIGNOR; PMID 31160049]
85. MCHR2 (Melanin-concentrating hormone receptor 2) activates [this gene product] [SIGNOR; PMID 31160049]
86. MDM2 (E3 ubiquitin-protein ligase Mdm2) inhibits [this gene product] [SIGNOR; PMID 18948082]
87. MRGPRX1 (Mas-related G protein-coupled receptor member X1) activates [this gene product] [SIGNOR; PMID 31160049]
88. MRGPRX2 (Mas-related G protein-coupled receptor member X2) activates [this gene product] [SIGNOR; PMID 31160049]
89. MYC (Myc proto-oncogene protein) inhibits [this gene product] [SPIKE; PMID 17093053]
90. NMBR (Neuromedin-B receptor) activates [this gene product] [SIGNOR; PMID 31160049]
91. OXGR1 (2-oxoglutarate receptor 1) activates [this gene product] [SIGNOR; PMID 31160049]
92. P2RY1 (P2Y purinoceptor 1) activates [this gene product] [SIGNOR; PMID 31160049]
93. P2RY11 (P2Y purinoceptor 11) activates [this gene product] [KEGG, SIGNOR; PMID 31160049]
94. P2RY2 (P2Y purinoceptor 2) activates [this gene product] [SIGNOR; PMID 31160049]
95. P2RY6 (P2Y purinoceptor 6) activates [this gene product] [SIGNOR; PMID 31160049]
96. PTAFR (Platelet-activating factor receptor) activates [this gene product] [SIGNOR; PMID 31160049]
97. PTGER1 (Prostaglandin E2 receptor EP1 subtype) activates [this gene product] [SIGNOR, Wang; PMID 31160049]
98. S1PR3 (Sphingosine 1-phosphate receptor 3) activates [this gene product] [SIGNOR; PMID 31160049]
99. TACR3 (Neuromedin-K receptor) activates [this gene product] [SIGNOR; PMID 31160049]
100. UTS2R (Urotensin-2 receptor) activates [this gene product] [SIGNOR; PMID 31160049]
101. Signalling regulators without a cited paper, each activates [this gene product]: ARRB2, BFAR, CD44, DUSP2, NR1H4, OPN4, OPRM1, PSMG1, SPAG11A, SPAG11B [KEGG]; CHRM1, CHRM3, CHRM5, ESR1, ESR2, GCG, GRK4, HTR5A, IL1A, PRKACB, PRKACG, PRKAR1A, PRKAR1B, PRKAR2A, PRKAR2B, PRKCA, PRKCB, WNT11, WNT4, WNT5A, WNT6 [Wang]; CRHR2, MC2R+MRAP [KEGG-MEDICUS]; FSHR [KEGG, KEGG-MEDICUS]
102. Signalling regulators without a cited paper, each inhibits [this gene product]: GNAZ [Wang]; PITX2 [Cui2007, Wang]
103. AR (Androgen receptor) regulates transcription of [this gene product] [HTRIdb; PMID 20610535]
104. FOXP3 (Forkhead box protein P3) regulates transcription of [this gene product] [HTRIdb; PMID 20554955]
105. GATA1 (Erythroid transcription factor) induces transcription of [this gene product] [GEREDB, TRRUST, DoRothEA confidence D; PMID 11418466]
106. RUNX2 (Runt-related transcription factor 2) induces transcription of [this gene product] [ExTRI, NTNU.Curated; PMID 16442859]
107. YY1 (Transcriptional repressor protein YY1) induces transcription of [this gene product] [ENCODE-distal, ReMap, TRRUST, DoRothEA confidence B; PMID 18458536]
108. Transcription factors without a cited paper, each regulates transcription of [this gene product]: E2F2 [HOCOMOCO, RegNetwork, TRED, DoRothEA confidence C]; E2F4 [JASPAR, PAZAR, RegNetwork, TRED, DoRothEA confidence A]
109. Small molecules without a cited paper, each acts on [this gene product]: 3385 [CancerDrugsDB]
110. Binding partners, no direction known: [this gene product] [HINT, HPRD; PMID 10598591, 17353931, 36170854, 7797570]; NUCB1 [HINT, HPRD; PMID 9647645]; RGS2 [HPRD, SPIKE; PMID 9794454, 16189514]; RIC8B [HINT, HPRD, Lit-BM-17; PMID 12652642, 33961781]; TTC1 [HPRD, InnateDB, SPIKE; PMID 12748287, 16189514]

Intercellular roles and location: adhesion, cell adhesion, ecm, intracellular, plasma membrane, receptor, secreted, transmembrane
SIGNOR pathways: GLP-1 and GIP receptor signaling in PDAC; GPCR_CRC; GPCR_HCC; Glutamatergic synapse; Oxytocin signaling; Thyroid Hormone Metabolism; WNT Signaling
NetPath pathways: Corticotropin-releasing hormone (CRH); Ghrelin; Thyroid-stimulating hormone (TSH)

Target: GNAS
Identifier: O95467
Protein name: Neuroendocrine secretory protein 55